Pathway figure: CRISPR/CasRx-Mediated RNA Knockdown Reveals That ACE2 Is Involved in the Regulation of Oligodendroglial Cell Morphological Differentiation
Paper: CRISPR/CasRx-Mediated RNA Knockdown Reveals That ACE2 Is Involved in the Regulation of Oligodendroglial Cell Morphological Differentiation. Yukino Kato, et al. Noncoding RNA. 2022 Jun;8(3):42. PMC9229887, F8
Possible Homo sapiens genes, matched automatically to the figure's text: ACE2, KRAS, HRAS, NRAS, MTG1, PIK3CA, PIK3CB, PIK3CD, PIK3CG, PIK3R3, PIK3R4, PIK3R5, PIK3R6, PIK3R1, PIK3R2, AKT1, AKT2, AKT3

Caption: Schematic diagram of the relationship of the ACE2 and Ras signaling with morphological differentiation in FBD-102b cells. ACE2, acting through capturing Ras·GTP, inhibits oligodendroglial cell morphological differentiation (A), whereas ACE2 knockdown stimulates morphological differentiation through a possible pathway linking to Akt kinase (B).
